Nucleotide metabolism (part 1 of 2)

Organism: Bacillus subtilis 168
Source: SubtiWiki functional category

Parent categories: Metabolism

Sub-categories: Utilization of nucleotides; Biosynthesis/ acquisition of nucleotides; Metabolism of signalling nucleotides; Nucleotide metabolism/ other

Genes and their functions (part 1 of 2):
- adeC (BSU_14520): utilization of adenine as nitrogen source,purine salvage and interconversion
   product: adenine deaminase
   EC: 3.5.4.2
   reaction: Adenine + H2O => hypoxanthine + NH3 (according to UniProt)
- deoR (BSU_39430): regulation of deoxyribonucleotide utilization
   product: transcriptional repressor
   reaction: transcription repression of the dra-nupC-pdp operon
   effectors: deoxyribose-5-P acts as the molecular inducer [PMID 24863636]
- dra (BSU_39420): utilization of nucleotides as carbon source
   product: deoxyribose-phosphate aldolase
   EC: 4.1.2.4
   reaction: 2-deoxy-D-ribose 5-phosphate => acetaldehyde + D-glyceraldehyde 3-phosphate (according to UniProt)
   localization: cytoplasm (according to Swiss-Prot)
- drm (BSU_23500): utilization of deoxyribose
   product: phosphopentomutase
   EC: 5.4.2.7
   reaction: α-D-ribose 1-phosphate => D-ribose 5-phosphate (according to UniProt); 2-deoxy-α-D-ribose 1-phosphate => 2-deoxy-D-ribose 5-phosphate (according to UniProt)
   modification: phosphorylation on (Thr-87 OR Thr-89) [PMID 17218307, 17726680]; CoA is attached to Cys-233 in spores [PMID 33206970]
- nucB (BSU_25750): DNA degradation after mother cell lysis
   product: sporulation-specific extracellular nuclease
   localization: extracellular(signal peptide)(according to UniProt)
- nupC (BSU_39410): pyrimidine uptake
   product: pyrimidine nucleoside transport protein
   localization: membrane protein [PMID 18763711]
- pdp (BSU_39400): pyrimidine interconversion
   product: pyrimidine nucleoside phosphorylase
   EC: 2.4.2.2
   reaction: phosphate + uridine => α-D-ribose 1-phosphate + uracil (according to UniProt); phosphate + thymidine => 2-deoxy-α-D-ribose 1-phosphate + thymine (according to UniProt); 2'-deoxyuridine + phosphate => 2-deoxy-α-D-ribose 1-phosphate + uracil (according to UniProt)
- pucA (BSU_32510): purine utilization
   product: xanthine dehydrogenase
   reaction: H2O + NAD+ + xanthine => H+ + NADH + urate (according to UniProt); H2O + hypoxanthine + NAD+ => H+ + NADH + xanthine (according to UniProt)
- pucB (BSU_32500): purine utilization
   product: xanthine dehydrogenase
- pucC (BSU_32490): purine utilization
   product: xanthine dehydrogenase
   reaction: H2O + NAD+ + xanthine => H+ + NADH + urate (according to UniProt); H2O + hypoxanthine + NAD+ => H+ + NADH + xanthine (according to UniProt)
   cofactors: FAD (according to UniProt)
- pucD (BSU_32480): purine utilization
   product: xanthine dehydrogenase
   reaction: H2O + NAD+ + xanthine => H+ + NADH + urate (according to UniProt); H2O + hypoxanthine + NAD+ => H+ + NADH + xanthine (according to UniProt)
- pucE (BSU_32470): purine utilization
   product: xanthine dehydrogenase
   reaction: H2O + NAD+ + xanthine => H+ + NADH + urate (according to UniProt); H2O + hypoxanthine + NAD+ => H+ + NADH + xanthine (according to UniProt)
   cofactors: Fe-S cluster [PMID 29292548]
- pucF (BSU_32530): purine utilization
   product: allantoate amidohydrolase
   reaction: allantoate + 2 H+ + H2O => (S)-2-ureidoglycine + CO2 + NH4+ (according to UniProt)
- pucG (BSU_32520): purine utilization
   product: (S)-ureidoglycine-glyoxylate aminotransferase
   reaction: transamination between an unstable intermediate ((S)-ureidoglycine) and the end product of purine catabolism (glyoxylate) to yield oxalurate and glycine [PMID 20852637]; (S)-2-ureidoglycine + glyoxylate => glycine + N-carbamoyl-2-oxoglycine (according to UniProt)
   cofactors: PLP
- pucH (BSU_32410): purine utilization
   product: allantoinase
   EC: 3.5.2.5
   reaction: allantoin + H2O => allantoate + H+ (according to UniProt)
- pucI (BSU_36470): purine utilization
   product: allantoin permease
   reaction: uptake of allantoin [PMID 26967546]
   localization: cell membrane [PMID 26967546]
- pucJ (BSU_32430): purine utilization
   product: uric acid permease
   localization: cell membrane (according to UniProt)
- pucK (BSU_32440): purine utilization
   product: uric acid permease
   localization: cell membrane (according to UniProt)
- pucL (BSU_32450): purine utilization
   product: uricase
   EC: 1.7.3.3
   reaction: 5-hydroxy-2-oxo-4-ureido-2,5-dihydro-1H-imidazole-5-carboxylate + H+ => (S)-allantoin + CO2 (according to UniProt); H2O + O2 + urate => 5-hydroxyisourate + H2O2 (according to UniProt)
- pucM (BSU_32460): purine utilization
   product: uricase
   EC: 3.5.2.17
   reaction: 5-hydroxyisourate + H2O => 5-hydroxy-2-oxo-4-ureido-2,5-dihydro-1H-imidazole-5-carboxylate + H+ (according to UniProt)
- pucR (BSU_32420): regulation of purine utilization
   product: transcriptional regulator of puc genes (PucR family)
- adk (BSU_01370): ADP formation
   product: adenylate kinase
   EC: 2.7.4.3
   reaction: ATP + AMP => 2 ADP (according to UniProt)
   localization: cytoplasm (according to UniProt)
   essential: yes
- gmk (BSU_15680): GTP biosynthesis
   product: guanylate kinase (GMP:dATP, dGMP:ATP)
   EC: 2.7.4.8
   reaction: ATP + GMP => ADP + GDP (according to UniProt)
   effectors: inhibition of enzymatic activity by (p)ppGpp during the stringent response[PMID 22981860]
   modification: phosphorylated on Arg-134 and/or Arg-149[PMID 22517742]
   localization: cytoplasm (according to Swiss-Prot)
   essential: yes
- guaA (BSU_06360): biosynthesis of GMP
   product: GMP synthetase (glutamine-hydrolysing)
   EC: 6.3.5.2
   reaction: ATP + H2O + L-glutamine + XMP => AMP + diphosphate + GMP + 2 H+ + L-glutamate (according to UniProt)
   effectors: the enzyme is inhibited by guanosine tetraphosphate (stringent response) [PMID 409404]
- guaB (BSU_00090): biosynthesis of GMP
   product: IMP dehydrogenase
   EC: 1.1.1.205
   reaction: Inosine 5'-phosphate + NAD+ + H2O => xanthosine 5'-phosphate + NADH (according to UniProt)
   effectors: inhibition of enzymatic activity by (p)ppGpp during the stringent response [PMID 22981860, 6111556]; binding of Ap4A to the CBS domains results in octamer formation and inhibition of guaB [PMID 35953658]
   modification: phosphorylated (STY) [PMID 17726680]; Cys308 is S-cysteinylated after diamide stress [PMID 17611193], [PMID 17726680]; Cys308 is S-bacillithiolated by NaOCl stress in B. subtilis and other Bacillus species [PMID 22938038]
- nupG (BSU_39020): purine uptake
   product: purine nucleoside transporter
   localization: cell membrane [PMID 18763711]
- nupN (BSU_31540): uptake of guanosine
   product: lipoprotein, part of guanosine transporter
   localization: cell membrane (according to UniProt),  membrane associated [PMID 18763711]
- nupO (BSU_31550): uptake of guanosine
   product: ABC transporter for guanosine
   localization: associated to the membrane (via nupP-nupQ) [PMID 10092453]
- nupP (BSU_31560): uptake of guanosine
   product: ABC transporter for guanosine
   localization: cell membrane [PMID 10092453]
- nupQ (BSU_31570): uptake of guanosine
   product: ABC transporter for guanosine
   localization: cell membrane [PMID 10092453]
- pbuG (BSU_06370): hypoxanthine and guanine uptake
   product: hypoxanthin/ guanine permease
   localization: membrane [PMID 18763711]
- pbuX (BSU_22060): xanthine uptake
   product: xanthine permease
   localization: membrane [PMID 18763711]
- prs (BSU_00510): phosphoribosylpyrophosphate synthesis (biosynthesis of histidine)
   product: phosphoribosylpyrophosphate synthetase
   EC: 2.7.6.1
   reaction: ATP + D-ribose 5-phosphate => 5-phospho-α-D-ribose 1-diphosphate + AMP + H+ (according to UniProt)
   effectors: subject to feedback inhibition by two end products of purine biosynthesis, adenosine 5'-diphosphate (ADP) and guanosine 5'-diphosphate (GDP) [PMID 22083279]
   localization: cytoplasm (according to UniProt)
   essential: yes
- purA (BSU_40420): purine biosynthesis
   product: adenylosuccinate synthetase
   EC: 6.3.4.4
   reaction: GTP + IMP + L-aspartate => GDP + 2 H+ + N6-(1,2-dicarboxyethyl)-AMP + phosphate (according to UniProt)
   modification: phosphorylated on Arg-97 [PMID 22517742]
   localization: cytoplasm (according to Swiss-Prot)
- purB (BSU_06440): purine biosynthesis
   product: adenylsuccinate lyase
   EC: 4.3.2.2
   reaction: N6-(1,2-dicarboxyethyl)-AMP => AMP + fumarate (according to UniProt); (2S)-2-[5-amino-1-(5-phospho--D-ribosyl)imidazole-4-carboxamido]succinate => 5-amino-1-(5-phospho--D-ribosyl)imidazole-4-carboxamide + fumarate (according to UniProt)
- purC (BSU_06450): purine biosynthesis
   product: phosphoribosylaminoimidazole succinocarboxamide synthase
   EC: 6.3.2.6
   reaction: 5-amino-1-(5-phospho-D-ribosyl)imidazole-4-carboxylate + ATP + L-aspartate => (2S)-2-[5-amino-1-(5-phospho--D-ribosyl)imidazole-4-carboxamido]succinate + ADP + 2 H+ + phosphate (according to UniProt)
- purD (BSU_06530): purine biosynthesis
   product: phosphoribosylglycinamide synthetase
   EC: 6.3.4.13
   reaction: 5-phospho-D-ribosylamine + ATP + glycine => ADP + H+ + N1-(5-phospho-D-ribosyl)glycinamide + phosphate (according to UniProt)
- purE (BSU_06420): purine biosynthesis
   product: phosphoribosylaminoimidazole carboxylase (ATP-dependent)
   EC: 4.1.1.21
   reaction: 5-carboxyamino-1-(5-phospho-D-ribosyl)imidazole + H+ => 5-amino-1-(5-phospho-D-ribosyl)imidazole-4-carboxylate (according to UniProt)
- purF (BSU_06490): purine biosynthesis
   product: glutamine phosphoribosyldiphosphate amidotransferase
   EC: 2.4.2.14
   reaction: 5-phospho-β-D-ribosylamine + diphosphate + L-glutamate => 5-phospho-α-D-ribose 1-diphosphate + H2O + L-glutamine (according to UniProt)
   cofactors: Fe-S cluster [PMID 29292548]
- purH (BSU_06520): purine biosynthesis
   product: phosphoribosylaminoimidazole carboxamide formyltransferaseand inosine-monophosphate cyclohydrolase
   EC: 2.1.2.3
   reaction: (6S)-10-formyltetrahydrofolate + 5-amino-1-(5-phospho--D-ribosyl)imidazole-4-carboxamide => (6S)-5,6,7,8-tetrahydrofolate + 5-formamido-1-(5-phospho-D-ribosyl)imidazole-4-carboxamide (according to UniProt); H2O + IMP => 5-formamido-1-(5-phospho-D-ribosyl)imidazole-4-carboxamide (according to UniProt)
- purK (BSU_06430): purine biosynthesis
   product: phosphoribosylaminoimidazole carboxylase (ATP-dependent)
   EC: 4.1.1.21
   reaction: 5-amino-1-(5-phospho-β-D-ribosyl)imidazole + ATP + hydrogencarbonate => 5-carboxyamino-1-(5-phospho-D-ribosyl)imidazole + ADP + 2 H+ + phosphate(according to UniProt)
- purL (BSU_06480): purine biosynthesis
   product: phosphoribosylformylglycinamidine synthase
   EC: 6.3.5.3
   reaction: ATP + H2O + L-glutamine + N2-formyl-N1-(5-phospho-D-ribosyl)glycinamide => 2-(formamido)-N1-(5-phospho-D-ribosyl)acetamidine + ADP + H+ + L-glutamate + phosphate(according to UniProt); H2O + L-glutamine => L-glutamate + NH4+ (according to UniProt)
   localization: cytoplasm (according to UniProt); membrane associated [PMID 18763711]
- purM (BSU_06500): purine biosynthesis
   product: phosphoribosylaminoimidazole synthetase
   EC: 6.3.3.1
   reaction: 2-(formamido)-N1-(5-phospho-D-ribosyl)acetamidine + ATP => 5-amino-1-(5-phospho-β-D-ribosyl)imidazole + ADP + H+ + phosphate (according to UniProt)
   localization: cytoplasm (according to Swiss-Prot)
- purN (BSU_06510): purine biosynthesis
   product: phosphoribosylglycinamide formyltransferase
   EC: 2.1.2.2
   reaction: (6S)-10-formyltetrahydrofolate + N1-(5-phospho-D-ribosyl)glycinamide => (6S)-5,6,7,8-tetrahydrofolate + H+ + N2-formyl-N1-(5-phospho-D-ribosyl)glycinamide (according to UniProt)
- purQ (BSU_06470): purine biosynthesis
   product: phosphoribosylformylglycinamidine synthase
   EC: 6.3.5.3
   reaction: ATP + H2O + L-glutamine + N2-formyl-N1-(5-phospho-D-ribosyl)glycinamide => 2-(formamido)-N1-(5-phospho-D-ribosyl)acetamidine + ADP + H+ + L-glutamate + phosphate(according to UniProt); H2O + L-glutamine => L-glutamate + NH4+ (according to UniProt)
   localization: cytoplasm (according to Swiss-Prot)
- purR (BSU_00470): regulation of purine biosynthesis
   product: transcription repressor of the pur operon
   effectors: PRPP acts as inducer, binding results in release of PurR from the operator [PMID 10919400]; (p)ppGpp acts as an anti-inducer, prevents binding of the inducer PRPP [PMID 34967415]
   kinetics: KD for ppGpp: 4.4 µM [PMID 34967415]
- purS (BSU_06460): purine biosynthesis
   product: phosphoribosylformylglycinamidine synthase
   EC: 6.3.5.3
   reaction: ATP + H2O + L-glutamine + N2-formyl-N1-(5-phospho-D-ribosyl)glycinamide => 2-(formamido)-N1-(5-phospho-D-ribosyl)acetamidine + ADP + H+ + L-glutamate + phosphate (according to UniProt)
- purT (BSU_02230): purine biosynthesis
   product: phosphoribosylglycinamide formyltransferase 2
   reaction: ATP + formate + N1-(5-phospho-D-ribosyl)glycinamide => ADP + H+ + N2-formyl-N1-(5-phospho-D-ribosyl)glycinamide + phosphate (according to UniProt)
- ykkE (BSU_13110): purine nucleotide synthesis
   product: formyltetrahydrofolate deformylase
   EC: 3.5.1.10
   reaction: (6S)-10-formyltetrahydrofolate + H2O => (6S)-5,6,7,8-tetrahydrofolate + formate + H+ (according to UniProt)
- pbuO (BSU_29990): unknown
- apt (BSU_27610): purine salvage and interconversion
   product: adenine phosphoribosyltransferase
   EC: 2.4.2.7
   reaction: AMP + diphosphate => 5-phospho-α-D-ribose 1-diphosphate + adenine (according to UniProt)
   modification: phosphorylated on Arg-85 [PMID 22517742]
- dck (BSU_00140): purine salvage and interconversion
   product: deoxyadenosin/deoxycytidine kinase
   reaction: ATP + deoxyadenosine => ADP + dAMP (accoding to UniProt); NTP + deoxycytidine => NDP + dCMP (accoding to UniProt)
   localization: cytoplasm (accoding to UniProt)
- deoD (BSU_19630): purine salvage and interconversion
   product: purine nucleoside phosphorylase
   EC: 2.4.2.1
   reaction: purine D-ribonucleoside + phosphate => purine nucleobase + α-D-ribose 1-phosphate (according to UniProt); purine 2'-deoxy-D-ribonucleoside + phosphate => 2-deoxy-α-D-ribose 1-phosphate + purine nucleobase (according to UniProt)
- dgk (BSU_00150): purine salvage and interconversion
   product: deoxyguanosine kinase
   EC: 2.7.1.113
   reaction: ATP + deoxyguanosine = ADP + dGMP (according to UniProt)
   localization: cytoplasm (accoding to UniProt)
- guaC (BSU_32130): purine salvage and interconversion
   product: GMP reductase
   EC: 1.7.1.7
   reaction: Inosine 5'-phosphate + NH3 + NADP+ => guanosine 5'-phosphate + NADPH (according to UniProt)
- guaD (BSU_13170): deamination of guanine to xanthine, purine salvage and interconversion
   product: guanine deaminase
   EC: 3.5.4.3
   reaction: guanine + H+ + H2O => NH4+ + xanthine (according to UniProt)
- hprT (BSU_00680): purine salvage and interconversion, control of ftsH expression
   product: hypoxanthine phosphoribosyltransferase
   EC: 2.4.2.8
   reaction: diphosphate + IMP => 5-phospho-α-D-ribose 1-diphosphate + hypoxanthine (according to UniProt); diphosphate + GMP => 5-phospho-α-D-ribose 1-diphosphate + guanine (according to UniProt)
   effectors: inhibition of enzymatic activity by (p)ppGpp during the ´stringent response´, (p)ppGpp binds to the acive site of the enzyme and prevents the conversion of the apo-tetramer to the active dimer [PMID 31552824, 22981860]
   kinetics: KM (PRPP): 166 µM [PMID 31552824]; KI (pppGpp): 1.7 µM [PMID 31552824]
   localization: cytoplasm (according to UniProt)
- pupG (BSU_23490): purine salvage and interconversion
   product: purine nucleoside phosphorylase
   EC: 2.4.2.1
   reaction: purine 2'-deoxy-D-ribonucleoside + phosphate => 2-deoxy-α-D-ribose 1-phosphate + purine nucleobase (according to UniProt)
   modification: phosphorylation on Ser-28 [PMID 17218307]
   localization: secreted (according to Swiss-Prot)
- xpt (BSU_22070): purine salvage and interconversion
   product: xanthine phosphoribosyltransferase
   EC: 2.4.2.22
   reaction: 5-phospho-α-D-ribose 1-diphosphate + xanthine => diphosphate + XMP (according to UniProt)
   effectors: strongly inhibited by pGpp and ppGpp [PMID 32446804]; weakly inhibited by pppGpp [PMID 32446804]
   localization: cytoplasm (according to Swiss-Prot)
- cmk (BSU_22890): synthesis of CTP and dCTP
   product: cytidylate kinase (CMP, dCMP)
   EC: 2.7.4.14
   reaction: ATP + CMP => ADP + CDP (according to UniProt); ATP + dCMP => ADP + dCDP (according to UniProt)
   essential: yes
- prs (BSU_00510): phosphoribosylpyrophosphate synthesis (biosynthesis of histidine)
   product: phosphoribosylpyrophosphate synthetase
   EC: 2.7.6.1
   reaction: ATP + D-ribose 5-phosphate => 5-phospho-α-D-ribose 1-diphosphate + AMP + H+ (according to UniProt)
   effectors: subject to feedback inhibition by two end products of purine biosynthesis, adenosine 5'-diphosphate (ADP) and guanosine 5'-diphosphate (GDP) [PMID 22083279]
   localization: cytoplasm (according to UniProt)
   essential: yes
- pyrAA (BSU_15510): pyrimidine biosynthesis
   product: carbamoyl-phosphate synthetase (glutaminase subunit)
   EC: 6.3.5.5
   reaction: 2 ATP + H2O + hydrogencarbonate + L-glutamine => 2 ADP + carbamoyl phosphate + 2 H+ + L-glutamate + phosphate (according to UniProt)
- pyrAB (BSU_15520): pyrimidine biosynthesis
   product: carbamoyl-P synthetase (catalytic subunit)
   EC: 6.3.5.5
   reaction: 2 ATP + H2O + bicarbonate + L-glutamine => 2 ADP + carbamoyl-P + 2 H+ + L-glutamate + phosphate (according to UniProt)
   localization: membrane [PMID 18763711]
- pyrB (BSU_15490): pyrimidine biosynthesis
   product: aspartate carbamoyltransferase
   EC: 2.1.3.2
   reaction: carbamoyl-P + L-aspartate => H+ + N-carbamoyl-L-aspartate + phosphate (according to UniProt)
   modification: phosphorylation on Ser-303 [PMID 17218307]
- pyrC (BSU_15500): pyrimidine biosynthesis
   product: dihydroorotase
   EC: 3.5.2.3
   reaction: (S)-dihydroorotate + H2O => H+ + N-carbamoyl-L-aspartate (according to UniProt)
